Curated chemical-gene interactions, Comparative Toxicogenomics Database
Organism: Mus musculus

Interactions in context:
- AKR1C20 protein results in increased metabolism of the compound (PMID 16508162)

Compound: acenaphthenequinone (MeSH C023722)
